Transport reactions in Mycoplasmoides pneumoniae M129
Subsystem of Gaspari2019 - iEG158_mpn genome-scale metabolic model of Mycoplasma pneumoniae strain M129 (BioModels MODEL1912060001), a genome-scale metabolic model of Mycoplasmoides pneumoniae M129. It holds 118 reactions and 38 genes.

reaction | equation | compartment | EC | gene rule | PMID
Adenine transport in via proton symport | Adenine [extra_organism] + H+ [extra_organism] <-> Adenine [cytosol] + H+ [cytosol] | several | - | - | -
glycerol transport via channel | Glycerol [cytosol] <-> Glycerol [extra_organism] | several | - | MPN043 | -
Choline transport via proton symport | Choline [extra_organism] + H+ [extra_organism] <-> Choline [cytosol] + H+ [cytosol] | several | - | - | -
ATP synthase (four protons for one ATP) | ATP [cytosol] + H2O [cytosol] + 3 H+ [cytosol] -> ADP [cytosol] + 4 H+ [extra_organism] + Phosphate [cytosol] | several | - | MPN597 and MPN598 and MPN599 and MPN600 and MPN601 and MPN602 and MPN603 and MPN604 | -
Cytidine transport in via proton symport | Cytidine [extra_organism] + H+ [extra_organism] <-> Cytidine [cytosol] + H+ [cytosol] | several | - | - | -
biomass production (Mpn) | 5.70175 ((3) galactosyl)-((3) glucosyl)-β-diacylglycerol(n-C16:0) [cytosol] + 0.12248 ((3) galactosyl)-((3) glucosyl)-β-diacylglycerol(n-C16:1) [cytosol] + 0.236267 ((3) galactosyl)-((3) glucosyl)-β-diacylglycerol(n-C18:0) [cytosol] + 3.94711 ((3) galactosyl)-((3) glucosyl)-β-diacylglycerol(n-C18:1) [cytosol] + 2.0178 ((3) galactosyl)-((3) glucosyl)-β-diacylglycerol(n-C18:2) [cytosol] + 0.0833 5-Formyltetrahydrofolate [cytosol] + 0.0025 Acyl carrier protein [cytosol] + 13.374 Protein (Mpn) [cytosol] + 1.679 RNA [cytosol] + 1.651 Adenosine [cytosol] + 8.187 L-Alanine [cytosol] + 0.083 S-Adenosyl-L-methionine [cytosol] + 3.261 L-Arginine [cytosol] + 0.045 L-Asparagine [cytosol] + 7.765 L-Aspartate [cytosol] + 0.083 CDPcholine C14H25N4O11P2 [cytosol] + 88.6677 Cholesterol [extra_organism] + 0.083 CoA [cytosol] + 0.056 L-Cysteine [cytosol] + 0.419 Cytidine [cytosol] + 1.401 DNA [cytosol] + 0.083 FAD [cytosol] + 139.8 D-Glucose 6-phosphate [cytosol] + 0.245 L-Glutamine [cytosol] + 15.543 L-Glutamate [cytosol] + 7.683 Glycine [cytosol] + 1.381 Guanosine [cytosol] + 2.018 L-Histidine [cytosol] + 1.548 L-Isoleucine [cytosol] + 17.761 L-Leucine [cytosol] + 1.451 L-Lysine [cytosol] + 1.142 L-Methionine [cytosol] + 0.0833 NADP+ [cytosol] + 0.0833 NADPH [cytosol] + 6.34287 Phosphatidylcholine(16:0/16:0) [cytosol] + 0.249845 Phosphatidylcholine(16:1(9Z)/16:1(9Z)) [cytosol] + 4.73827 Phosphatidylcholine(18:0/18:0) [cytosol] + 0.976899 Phosphatidylcholine(18:1(9Z)/18:1(9Z)) [cytosol] + 0.319116 Phosphatidylcholine(18:2(9Z,12Z)/18:2(9Z,12Z)) [cytosol] + 30.5697 Phosphatidylglycerol (dihexadecanoyl, n-C16:0) [cytosol] + 0.658709 Phosphatidylglycerol(16:1(9Z)/16:1(3E)) [cytosol] + 1.21583 Phosphatidylglycerol (dioctadecanoyl, n-C18:0) [cytosol] + 20.3684 Phosphatidylglycerol (dioctadec-11-enoyl, n-C18:1) [cytosol] + 10.4422 phosphatidylglycerol (n-C18:2) [cytosol] + 4.268 L-Phenylalanine [cytosol] + 34.614 Phosphate [cytosol] + 5.6975 L-Proline [cytosol] + 0.0833 Pyridoxal 5'-phosphate [cytosol] + 2.668 L-Serine [cytosol] + 3.27718 Sphingomyelin C16:0 [cytosol] + 1.64797 Sphingomyelin C16:1 [cytosol] + 19.5243 Sphingomyelin C18:0 [cytosol] + 1.49408 Sphingomyelin C18:1 [cytosol] + 1.48637 Sphingomyelin C18:2 [cytosol] + 1.38621 Sphingomyelin C20:0 [cytosol] + 1.2012 Sphingomyelin C20:4 [cytosol] + 0.0833 Thiamin diphosphate [cytosol] + 2.074 L-Threonine [cytosol] + 1.035 Thymidine [cytosol] + 1.553 L-Tryptophan [cytosol] + 1.138 L-Tyrosine [cytosol] + 2.327 L-Valine [cytosol] -> 1000 Biomass [cytosol] | several | - | - | -
doubling energy mpn | Biomass [cytosol] + 25 ATP [cytosol] + 25 H2O [cytosol] -> Biomass [extra_organism] + 25 ADP [cytosol] + 25 H+ [cytosol] + 25 Phosphate [cytosol] | several | - | - | -
CO2 transporter via diffusion | CO2 [extra_organism] <-> CO2 [cytosol] | several | - | - | -
Hydrogen peroxide transport via diffusion | Hydrogen peroxide [extra_organism] <-> Hydrogen peroxide [cytosol] | several | - | - | -
O2 transport diffusion | O2 [extra_organism] <-> O2 [cytosol] | several | - | - | -
H2O transport via diffusion | H2O [extra_organism] <-> H2O [cytosol] | several | - | - | -
Uracil transport in via proton symport | H+ [extra_organism] + Uracil [extra_organism] <-> H+ [cytosol] + Uracil [cytosol] | several | - | - | -
NH3 export | Ammonia [cytosol] <-> Ammonia [extra_organism] | several | - | - | -
folate transporter | ATP [cytosol] + Folate [extra_organism] + H2O [cytosol] -> ADP [cytosol] + Folate [cytosol] + H+ [cytosol] + Phosphate [cytosol] | several | - | - | -
adenosine 3 5 bisphosphate transport FAKE | ATP [cytosol] + H2O [cytosol] + Adenosine 3',5'-bisphosphate [extra_organism] -> ADP [cytosol] + H+ [cytosol] + Adenosine 3',5'-bisphosphate [cytosol] + Phosphate [cytosol] | several | - | - | -
Phosphate transport | Phosphate [cytosol] -> Phosphate [extra_organism] | several | - | - | -
D-mannose transport via PEP:Pyr PTS | D-Mannose [extra_organism] + Phosphoenolpyruvate [cytosol] -> D-Mannose 6-phosphate [cytosol] + Pyruvate [cytosol] | several | - | MPN078 | -
Deoxycytidine transport in via proton symport | Deoxycytidine [extra_organism] + H+ [extra_organism] -> Deoxycytidine [cytosol] + H+ [cytosol] | several | - | - | -
Ascorbate PTS | L-Ascorbate [extra_organism] + 2 H+ [cytosol] + Phosphoenolpyruvate [cytosol] -> L-ascorbate-6-phosphate [cytosol] + Pyruvate [cytosol] | several | - | MPN494 and MPN495 and MPN496 | -
D-fructose transport via PEP:Pyr PTS | D-Fructose [extra_organism] + Phosphoenolpyruvate [cytosol] -> D-Fructose 1-phosphate [cytosol] + Pyruvate [cytosol] | several | - | MPN078 | -
Lactate transport | L-lactate [cytosol] -> L-lactate [extra_organism] | several | - | - | -
Homocysteine transport (extracellular) | L-Homocysteine [cytosol] -> L-Homocysteine [extra_organism] | several | - | - | -
Phosphate transport via ABC system | ATP [cytosol] + H2O [cytosol] + Phosphate [extra_organism] -> ADP [cytosol] + H+ [cytosol] + 2 Phosphate [cytosol] | several | 3.6.3.27 | MPN609 and MPN610 and MPN611 | -
riboflavin transporter | ATP [cytosol] + H2O [cytosol] + Riboflavin [extra_organism] -> ADP [cytosol] + H+ [cytosol] + Phosphate [cytosol] + Riboflavin [cytosol] | several | - | - | -
Riboflavin reversible mitochondrial transport | Riboflavin [extra_organism] <-> Riboflavin [cytosol] | several | - | unknown gene | -
pantetheine transporter | ATP [cytosol] + H2O [cytosol] + Pantetheine [extra_organism] -> ADP [cytosol] + H+ [cytosol] + Phosphate [cytosol] + Pantetheine [cytosol] | several | - | - | -
Mannitol transport via PEP:Pyr PTS | D-Mannitol [extra_organism] + Phosphoenolpyruvate [cytosol] -> D-Mannitol 1-phosphate [cytosol] + Pyruvate [cytosol] | several | - | MPN651 and MPN653 | -
Nicotinic acid transport | Nicotinate [extra_organism] -> Nicotinate [cytosol] | several | - | - | -
D-glucose transport via PEP:Pyr PTS | D-Glucose [extra_organism] + Phosphoenolpyruvate [cytosol] -> D-Glucose 6-phosphate [cytosol] + Pyruvate [cytosol] | several | - | MPN627 and MPN207 | -
Sn-Glycerol 3-phosphate transport via ABC system | ATP [cytosol] + Glycerol 3-phosphate [extra_organism] + H2O [cytosol] -> ADP [cytosol] + Glycerol 3-phosphate [cytosol] + H+ [cytosol] + Phosphate [cytosol] | several | 3.6.3.20 | MPN133 and MPN134 and MPN135 and MPN136 | -
Guanine reversible transport via proton symport | Guanine [extra_organism] + H+ [extra_organism] -> Guanine [cytosol] + H+ [cytosol] | several | - | unknown gene | -
methylated dna exchange | DNA 5-methylcytosine [cytosol] -> DNA 5-methylcytosine [extra_organism] | several | - | unknown gene | -
Thymine t2 | H+ [extra_organism] + Thymine [extra_organism] -> H+ [cytosol] + Thymine [cytosol] | several | - | unknown gene | -
Thiamine transport via ABC system | ATP [cytosol] + H2O [cytosol] + Thiamin [extra_organism] -> ADP [cytosol] + H+ [cytosol] + Phosphate [cytosol] + Thiamin [cytosol] | several | - | unknown gene | -
Acetate export (Mpn) | Acetate [cytosol] -> Acetate [extra_organism] | several | - | - | -
pyridoxal transporter | Pyridoxal [extra_organism] -> Pyridoxal [cytosol] | several | - | unknown gene | -
Calcium transport via ABC system | ATP [cytosol] + Calcium [extra_organism] + H2O [cytosol] -> ADP [cytosol] + Calcium [cytosol] + H+ [cytosol] + Phosphate [cytosol] | several | 3.6.3, 3.6.3.8 | MPN209 | -
CLt | Chloride [extra_organism] + 2 H+ [cytosol] <-> Chloride [cytosol] + 2 H+ [extra_organism] | several | - | unknown gene | -
Coabc | ATP [cytosol] + Co2+ [extra_organism] + H2O [cytosol] -> ADP [cytosol] + Co2+ [cytosol] + H+ [cytosol] + Phosphate [cytosol] | several | - | MPN195 | -
COAt | CoA [extra_organism] <-> CoA [cytosol] | several | - | unknown gene | -
Copper transport via ABC system | ATP [cytosol] + Copper [extra_organism] + H2O [cytosol] -> ADP [cytosol] + Copper [cytosol] + H+ [cytosol] + Phosphate [cytosol] | several | 3.6.3.4 | unknown gene | -
D-glucose transport via ABC system | ATP [cytosol] + D-Glucose [extra_organism] + H2O [cytosol] -> ADP [cytosol] + D-Glucose [cytosol] + H+ [cytosol] + Phosphate [cytosol] | several | 3.6.3.17 | unknown gene | -
lysdnt | Lysidine [cytosol] <-> Lysidine [extra_organism] | several | - | unknown gene | -
Potassium reversible transport  via proton symport | H+ [extra_organism] + Potassium [extra_organism] <-> H+ [cytosol] + Potassium [cytosol] | several | - | MPN460 | -
Magnesium transport via ABC system | ATP [cytosol] + H2O [cytosol] + Magnesium [extra_organism] -> ADP [cytosol] + H+ [cytosol] + Magnesium [cytosol] + Phosphate [cytosol] | several | 3.6.3.2 | MPN209 | -
Mnabc | ATP [cytosol] + H2O [cytosol] + Manganese [extra_organism] -> ADP [cytosol] + H+ [cytosol] + Manganese [cytosol] + Phosphate [cytosol] | several | - | - | -
Molybdate transport via ABC system | ATP [cytosol] + H2O [cytosol] + Molybdate [extra_organism] -> ADP [cytosol] + H+ [cytosol] + Molybdate [cytosol] + Phosphate [cytosol] | several | 3.6.3.29 | - | -
Na+/H+ antiporter, mitochondrial | H+ [cytosol] + Sodium [extra_organism] <-> H+ [extra_organism] + Sodium [cytosol] | several | - | - | -
Ammonia transport via diffusion (extracellular to periplasm) | Ammonium [cytosol] <-> Ammonium [extra_organism] | several | - | unknown gene | -
Niabc | ATP [cytosol] + H2O [cytosol] + Nickel [extra_organism] -> ADP [cytosol] + H+ [cytosol] + Nickel [cytosol] + Phosphate [cytosol] | several | - | MPN195 | -
Putrescine transport via ABC system | ATP [cytosol] + H2O [cytosol] + Putrescine [extra_organism] -> ADP [cytosol] + H+ [cytosol] + Phosphate [cytosol] + Putrescine [cytosol] | several | 3.6.3.31 | MPN055 | -
D-ribose transport via ABC system | ATP [cytosol] + H2O [cytosol] + D-Ribose [extra_organism] -> ADP [cytosol] + H+ [cytosol] + Phosphate [cytosol] + D-Ribose [cytosol] | several | 3.6.3.17 | MPN258 and MPN259 and MPN260 | -
Sulfate transport via ABC system | ATP [cytosol] + H2O [cytosol] + Sulfate [extra_organism] -> ADP [cytosol] + H+ [cytosol] + Phosphate [cytosol] + Sulfate [cytosol] | several | 3.6.3.25 | MPN685 | -
Spermidine transport via ABC system | ATP [cytosol] + H2O [cytosol] + Spermidine [extra_organism] -> ADP [cytosol] + H+ [cytosol] + Phosphate [cytosol] + Spermidine [cytosol] | several | 3.6.3.31 | MPN055 and MPN056 and MPN057 | -
Zinc transport via ABC system | ATP [cytosol] + H2O [cytosol] + Zinc [extra_organism] -> ADP [cytosol] + H+ [cytosol] + Phosphate [cytosol] + Zinc [cytosol] | several | 3.6.3.5 | unknown gene | -
Hexadecanoate  n C160  transport in via uniport | ATP [cytosol] + Hexadecanoate (n-C16:0) [extra_organism] <-> ADP [cytosol] + palmitate [cytosol] + Phosphate [cytosol] | several | - | MPN547 and MPN664 and MPN472 | -
Hexadecenoate  n C161  transport in via uniport | ATP [cytosol] + Hexadecenoate (n-C16:1) [extra_organism] <-> ADP [cytosol] + Hexadecenoate (n-C16:1) [cytosol] + Phosphate [cytosol] | several | - | MPN547 and MPN664 and MPN472 | -
Octadecanoate  n C180  transport in via uniport | ATP [cytosol] + Octadecanoate (n-C18:0) [extra_organism] <-> ADP [cytosol] + octadecanoate [cytosol] + Phosphate [cytosol] | several | - | MPN547 and MPN664 and MPN472 | -
Octadecenoate  n C181  transport in via uniport | ATP [cytosol] + Octadecenoate (n-C18:1) [extra_organism] <-> ADP [cytosol] + oleic acid [cytosol] + Phosphate [cytosol] | several | - | MPN547 and MPN664 and MPN472 | -
Fatty acid transport via diffusion | ATP [cytosol] + Linoelaidic acid (all trans C18:2) [extra_organism] <-> ADP [cytosol] + Linoelaidic acid (all trans C18:2) [cytosol] + Phosphate [cytosol] | several | - | MPN547 and MPN664 and MPN472 | -
Fatty acid transport via diffusion | ATP [cytosol] + Gamma-linolenic acid [extra_organism] <-> ADP [cytosol] + Gamma-linolenic acid [cytosol] + Phosphate [cytosol] | several | - | MPN547 and MPN664 and MPN472 | -
pc160abc | ATP [cytosol] + H2O [cytosol] + Phosphatidylcholine(16:0/16:0) [extra_organism] -> ADP [cytosol] + H+ [cytosol] + Phosphatidylcholine(16:0/16:0) [cytosol] + Phosphate [cytosol] | several | - | MPN421 | -
pc161abc | ATP [cytosol] + H2O [cytosol] + Phosphatidylcholine(16:1(9Z)/16:1(9Z)) [extra_organism] -> ADP [cytosol] + H+ [cytosol] + Phosphatidylcholine(16:1(9Z)/16:1(9Z)) [cytosol] + Phosphate [cytosol] | several | - | MPN421 | -
pc180abc | ATP [cytosol] + H2O [cytosol] + Phosphatidylcholine(18:0/18:0) [extra_organism] -> ADP [cytosol] + H+ [cytosol] + Phosphatidylcholine(18:0/18:0) [cytosol] + Phosphate [cytosol] | several | - | MPN421 | -
pc181_9abc | ATP [cytosol] + H2O [cytosol] + Phosphatidylcholine(18:1(9Z)/18:1(9Z)) [extra_organism] -> ADP [cytosol] + H+ [cytosol] + Phosphatidylcholine(18:1(9Z)/18:1(9Z)) [cytosol] + Phosphate [cytosol] | several | - | MPN421 | -
pc182_9_12abc | ATP [cytosol] + H2O [cytosol] + Phosphatidylcholine(18:2(9Z,12Z)/18:2(9Z,12Z)) [extra_organism] -> ADP [cytosol] + H+ [cytosol] + Phosphatidylcholine(18:2(9Z,12Z)/18:2(9Z,12Z)) [cytosol] + Phosphate [cytosol] | several | - | MPN421 | -
pc183abc | ATP [cytosol] + H2O [cytosol] + phosphatidylcholine (n-C18:3) [extra_organism] -> ADP [cytosol] + H+ [cytosol] + phosphatidylcholine (n-C18:3) [cytosol] + Phosphate [cytosol] | several | - | MPN421 | -
clpn181t | Cardiolipin (tetraoctadec-11-enoyl, n-C18:1) [extra_organism] <-> Cardiolipin (tetraoctadec-11-enoyl, n-C18:1) [cytosol] | several | - | unknown gene | -
clpn182t | Cardiolipin (18:2/18:2/18:2/18:2) [extra_organism] <-> Cardiolipin (18:2/18:2/18:2/18:2) [cytosol] | several | - | unknown gene | -
sphng160t | Sphingomyelin C16:0 [extra_organism] <-> Sphingomyelin C16:0 [cytosol] | several | - | unknown gene | -
sphng161t | Sphingomyelin C16:1 [extra_organism] <-> Sphingomyelin C16:1 [cytosol] | several | - | unknown gene | -
sphng180t | Sphingomyelin C18:0 [extra_organism] <-> Sphingomyelin C18:0 [cytosol] | several | - | unknown gene | -
sphng181t | Sphingomyelin C18:1 [extra_organism] <-> Sphingomyelin C18:1 [cytosol] | several | - | unknown gene | -
sphng182t | Sphingomyelin C18:2 [extra_organism] <-> Sphingomyelin C18:2 [cytosol] | several | - | unknown gene | -
sphng200t | Sphingomyelin C20:0 [extra_organism] <-> Sphingomyelin C20:0 [cytosol] | several | - | unknown gene | -
sphng240t | Sphingomyelin C20:4 [extra_organism] <-> Sphingomyelin C20:4 [cytosol] | several | - | unknown gene | -
protonLeak | H+ [extra_organism] <-> H+ [cytosol] | several | - | - | -
Arginine/ornithine antiporter | L-Arginine [extra_organism] + Ornithine [cytosol] <-> L-Arginine [cytosol] + Ornithine [extra_organism] | several | - | - | -
L arganine reversible transport via proton symport | L-Arginine [cytosol] + H+ [cytosol] -> L-Arginine [extra_organism] + H+ [extra_organism] | several | - | unknown gene | -
L-arginine transport via ABC system | L-Arginine [extra_organism] + ATP [cytosol] + H2O [cytosol] -> ADP [cytosol] + L-Arginine [cytosol] + H+ [cytosol] + Phosphate [cytosol] | several | 3.6.3.21 | - | -
L-cysteine transport via ABC system | ATP [cytosol] + L-Cysteine [extra_organism] + H2O [cytosol] -> ADP [cytosol] + L-Cysteine [cytosol] + H+ [cytosol] + Phosphate [cytosol] | several | 3.6.3.21 | - | -
L cysteine reversible transport via proton symport | L-Cysteine [cytosol] + H+ [cytosol] -> L-Cysteine [extra_organism] + H+ [extra_organism] | several | - | - | -
L-histidine reversible transport via proton symport | H+ [cytosol] + L-Histidine [cytosol] -> H+ [extra_organism] + L-Histidine [extra_organism] | several | - | - | -
L-histidine transport via ABC system | ATP [cytosol] + H2O [cytosol] + L-Histidine [extra_organism] -> ADP [cytosol] + H+ [cytosol] + L-Histidine [cytosol] + Phosphate [cytosol] | several | 3.6.3.21 | - | -
L isoleucine reversible transport via proton symport | H+ [cytosol] + L-Isoleucine [cytosol] -> H+ [extra_organism] + L-Isoleucine [extra_organism] | several | - | - | -
L-isoleucine transport via ABC system | ATP [cytosol] + H2O [cytosol] + L-Isoleucine [extra_organism] -> ADP [cytosol] + H+ [cytosol] + L-Isoleucine [cytosol] + Phosphate [cytosol] | several | - | - | -
L aspartate reversible transport via proton symport | L-Aspartate [cytosol] + H+ [cytosol] -> L-Aspartate [extra_organism] + H+ [extra_organism] | several | - | - | -
L-aspartate transport via ABC system | L-Aspartate [extra_organism] + ATP [cytosol] + H2O [cytosol] -> ADP [cytosol] + L-Aspartate [cytosol] + H+ [cytosol] + Phosphate [cytosol] | several | 3.6.3.21 | - | -
L phenylalanine reversible transport via proton symport | H+ [cytosol] + L-Phenylalanine [cytosol] -> H+ [extra_organism] + L-Phenylalanine [extra_organism] | several | - | - | -
PHEabc | ATP [cytosol] + H2O [cytosol] + L-Phenylalanine [extra_organism] -> ADP [cytosol] + H+ [cytosol] + L-Phenylalanine [cytosol] + Phosphate [cytosol] | several | - | - | -
L-Serine transport via ABC System | ATP [cytosol] + H2O [cytosol] + L-Serine [extra_organism] -> ADP [cytosol] + H+ [cytosol] + Phosphate [cytosol] + L-Serine [cytosol] | several | - | - | -
L serine reversible transport via proton symport | H+ [cytosol] + L-Serine [cytosol] -> H+ [extra_organism] + L-Serine [extra_organism] | several | - | - | -
L proline reversible transport via proton symport | H+ [cytosol] + L-Proline [cytosol] -> H+ [extra_organism] + L-Proline [extra_organism] | several | - | - | -
L-proline transport via ABC system | ATP [cytosol] + H2O [cytosol] + L-Proline [extra_organism] -> ADP [cytosol] + H+ [cytosol] + Phosphate [cytosol] + L-Proline [cytosol] | several | - | unknown gene | -
L-lysine transport via ABC system | ATP [cytosol] + H2O [cytosol] + L-Lysine [extra_organism] -> ADP [cytosol] + H+ [cytosol] + L-Lysine [cytosol] + Phosphate [cytosol] | several | 3.6.3.21 | - | -
L lysine reversible transport via proton symport | H+ [cytosol] + L-Lysine [cytosol] -> H+ [extra_organism] + L-Lysine [extra_organism] | several | - | - | -
L glutamate transport via proton symport reversible | L-Glutamate [cytosol] + H+ [cytosol] -> L-Glutamate [extra_organism] + H+ [extra_organism] | several | - | - | -
L-glutamate transport via ABC system | ATP [cytosol] + L-Glutamate [extra_organism] + H2O [cytosol] -> ADP [cytosol] + L-Glutamate [cytosol] + H+ [cytosol] + Phosphate [cytosol] | several | 3.6.3.21 | - | -
L-asparagine reversible transport via proton symport | L-Asparagine [cytosol] + H+ [cytosol] -> L-Asparagine [extra_organism] + H+ [extra_organism] | several | - | - | -
L-asparagine transport via ABC system | L-Asparagine [extra_organism] + ATP [cytosol] + H2O [cytosol] -> ADP [cytosol] + L-Asparagine [cytosol] + H+ [cytosol] + Phosphate [cytosol] | several | - | - | -
Glycine reversible transport via proton symport | Glycine [cytosol] + H+ [cytosol] -> Glycine [extra_organism] + H+ [extra_organism] | several | - | - | -
Glycine transport via ABC system | ATP [cytosol] + Glycine [extra_organism] + H2O [cytosol] -> ADP [cytosol] + Glycine [cytosol] + H+ [cytosol] + Phosphate [cytosol] | several | - | unknown gene | -
L-threonine transport via ABC system | ATP [cytosol] + H2O [cytosol] + L-Threonine [extra_organism] -> ADP [cytosol] + H+ [cytosol] + Phosphate [cytosol] + L-Threonine [cytosol] | several | - | - | -
L threonine reversible transport via proton symport | H+ [cytosol] + L-Threonine [cytosol] -> H+ [extra_organism] + L-Threonine [extra_organism] | several | - | unknown gene | -
TYRabc | ATP [cytosol] + H2O [cytosol] + L-Tyrosine [extra_organism] -> ADP [cytosol] + H+ [cytosol] + Phosphate [cytosol] + L-Tyrosine [cytosol] | several | - | - | -
L-tyrosine reversible transport via proton symport | H+ [cytosol] + L-Tyrosine [cytosol] -> H+ [extra_organism] + L-Tyrosine [extra_organism] | several | - | unknown gene | -
TRPabc | ATP [cytosol] + H2O [cytosol] + L-Tryptophan [extra_organism] -> ADP [cytosol] + H+ [cytosol] + Phosphate [cytosol] + L-Tryptophan [cytosol] | several | - | - | -
L-tryptophan reversible transport via proton symport | H+ [cytosol] + L-Tryptophan [cytosol] -> H+ [extra_organism] + L-Tryptophan [extra_organism] | several | - | - | -
L-leucine transport via ABC system | ATP [cytosol] + H2O [cytosol] + L-Leucine [extra_organism] -> ADP [cytosol] + H+ [cytosol] + L-Leucine [cytosol] + Phosphate [cytosol] | several | - | - | -
L-leucine reversible transport via proton symport | H+ [cytosol] + L-Leucine [cytosol] -> H+ [extra_organism] + L-Leucine [extra_organism] | several | - | unknown gene | -
L alanine reversible transport via proton symport | L-Alanine [cytosol] + H+ [cytosol] -> L-Alanine [extra_organism] + H+ [extra_organism] | several | - | - | -
L-alanine transport via ABC system | L-Alanine [extra_organism] + ATP [cytosol] + H2O [cytosol] -> ADP [cytosol] + L-Alanine [cytosol] + H+ [cytosol] + Phosphate [cytosol] | several | - | - | -
L-glutamine transport via ABC system | ATP [cytosol] + L-Glutamine [extra_organism] + H2O [cytosol] -> ADP [cytosol] + L-Glutamine [cytosol] + H+ [cytosol] + Phosphate [cytosol] | several | - | - | -
L glutamine reversible transport via proton symport | L-Glutamine [cytosol] + H+ [cytosol] -> L-Glutamine [extra_organism] + H+ [extra_organism] | several | - | - | -
L-methionine transport via ABC system | ATP [cytosol] + H2O [cytosol] + L-Methionine [extra_organism] -> ADP [cytosol] + H+ [cytosol] + L-Methionine [cytosol] + Phosphate [cytosol] | several | - | - | -
MET2t (R) | H+ [cytosol] + L-Methionine [cytosol] -> H+ [extra_organism] + L-Methionine [extra_organism] | several | - | unknown gene | -
L-valine transport via ABC system | ATP [cytosol] + H2O [cytosol] + L-Valine [extra_organism] -> ADP [cytosol] + H+ [cytosol] + Phosphate [cytosol] + L-Valine [cytosol] | several | - | - | -
L valine reversible transport via proton symport | H+ [cytosol] + L-Valine [cytosol] -> H+ [extra_organism] + L-Valine [extra_organism] | several | - | - | -